# sigD regulon

Organism: Bacillus subtilis 168
Source: CoryneRegNet 7

Targets (27):
- cheV (BSU_14010), coupling protein and response regulator for CheA activity in response to attractants (chemotaxis): site GCTGCCATTCACTTTTTACAAATTACGCCGATATATACAGTACAATACT, experimental (DBTBS), PMID 8169223
- epr (BSU_38400), extracellular serine protease: site CCTTCTTACTATTAATCTCTCTTTTTTTCTCCGATATATATATCAAACATC, experimental (DBTBS), PMID 11751842
Operon starting at BSU_16180
  - flgB (BSU_16180), flagellar component of cell-proximal portion of basal-body rod: site CATTTTTCTTCAAAAAGTTTCAAAAATGCCGAAAAGAAAGGAGAAAAAACAG, experimental (DBTBS), PMID 6241578, 9657996
- hag (BSU_35360), flagellin protein: site TTTTGTATTAACAAAATCAGAGACAATCCGATATTAATGATGTAGC, experimental (DBTBS), PMID 2498284
Operon starting at BSU_35640
  - lytA (BSU_35640), membrane bound lipoprotein: site TTTTTCTTTAAAATATAAAATAGGTTGACGATAAAATATAATGAGGTGA, experimental (DBTBS), PMID 1357079, 8093697
- lytD (BSU_35780), exported N-acetylglucosaminidase (major autolysin) (CWBP90): site TTCACCTATAAATGAAGCATGCGCGTGCCGATAAATAAACTAGTTTTATA, experimental (DBTBS), PMID 7581999, 7934877
- lytF (BSU_09370), gamma-D-glutamate-meso-diaminopimelate muropeptidase (major autolysin, vegetative): site TAAAAAGGCAAAACGATGAGACAAATGTGCCGATATAAAAAAGAAACAGCAAAT, experimental (DBTBS), PMID 10206711, 10322020
- tlpB (BSU_31230), methyl-accepting chemotaxis protein: site TTTTTTATTAAACCTTTTATCCTAGTTTGACGATATTAGATTTATCT, experimental (DBTBS), PMID 8188684
- tlpC (BSU_03440), methyl-accepting chemotaxis protein (plant colonization): site CTAAAATAAAACTTTAAACCCAAAAACCCGATAAGTAATATGACCTGC, experimental (DBTBS), PMID 7921238
Operon starting at BSU_35470
  - yvyF (BSU_35440), putative transcriptional regulator of flagella formation: site AGAAGCTAAATGATTCTGTTTTTATGCCGATATAATCACTAGAAA, experimental (DBTBS), PMID 6273817, 6313226, 8045879
- yxkC (BSU_38850), hypothetical protein: site ATATTGACTAAGAGAAATAATATAGGCATTATAGTACATATGTTTCGTAC, experimental (DBTBS), PMID 15033535
- degR (BSU_21940), activator of degradative enzymes (aprE, nprE, sacB) production or activity: site CAAAATAGAAAAGAAAATAAAAATAAGCCGATATAACTATTGAACCAGA, experimental (DBTBS), PMID 8550420
Operon starting at BSU_38500
  - dltA (BSU_38500), D-alanine:D-alanyl-carrier protein ligase subunit: site ATAAAGATTCATTTTCAAAAACATACGCCGATATATTAATTTGAGGGA, experimental (DBTBS), PMID 7797557
Operon starting at BSU_31250
  - mcpA (BSU_31240), methyl-accepting chemotaxis protein: site TTTTGCTGTATATATTTACCCATTTCCAGCCGATATGAAGGGTAGCATAAAA, experimental (DBTBS), PMID 8188684
  - tlpA (BSU_31250), methyl-accepting chemotaxis protein (membrane curvature dependent localisation): site TTTCAATGTAATTTAAAGGAAGATCCGCCGATATAATTTGTAAATTATT, experimental (DBTBS), PMID 8188684
- mcpB (BSU_31260), methyl-accepting chemotaxis protein: site TTTTATTTTAAAACTTTTTTAAGCAGCCGATATATACTGTATCA, experimental (DBTBS), PMID 8188684
- mcpC (BSU_13950), methyl-accepting chemotaxis protein: site TTTGATTATTCATTTTTCAAACGAAAGGGCCGATATAGAAATTAGGAGGGGA, experimental (DBTBS), PMID 9353924
Operon starting at BSU_13690
  - motA (BSU_13690), motility protein A; MotA component of the H+-coupled stator flagellum complex: site AATGTCCCTAAAGTTCCGGGCACCAAAACCGATATTAACCATAGACA, experimental (DBTBS), PMID 6273817, 6313226
Operon starting at BSU_25230
  - sigA (BSU_25200), RNA polymerase major sigma-43 factor (sigma-A): site CTTCTTTGGCTCAAGAAATCGTTACATTGAACCGATCTTTAAAATAACTGGAG, experimental (DBTBS), PMID 3919021, 3918995
- ybdO (BSU_02050), putative phage protein; prophage region 1: site TTTGAGGTTAATATATACATTATATTCGCCGATAAAAAAGAATAAGAGAGAATAC, experimental (DBTBS), PMID 15033535
- hemAT (BSU_10380), heme-based dioxygen sensor: site TCTGCAGCTTCATTCATGTTTCCCTTGGCCGATAAAAAAGAAAAAGGCT, experimental (DBTBS), PMID 15033535
Operon starting at BSU_11940
  - yjcP (BSU_11940), conserved hypothetical protein: phage island: site CAAATTGTTAATCGATAACTTTTCATTCCCGATATTAAAAATGGGAGT, experimental (DBTBS), PMID 15033535
- yjfB (BSU_12120), hypothetical protein: site TTTCACTGTAAAATCATACAAACCCGCCGATAGGTAAGGCATAGGAGGTG, experimental (DBTBS), PMID 15033535
- ylqB (BSU_15960), conserved exported protein of unknown function: site AAATACGCTAAATATCATCCAATTTATTCCGATATTGTATATGAACCCTA, experimental (DBTBS), PMID 15033535
- yoaH (BSU_18610), putative methyl-accepting chemotaxis protein: site TATCACTATAAAACTTGATAACACGTGTCGATATTATGGACATGAGC, experimental (DBTBS), PMID 15033535
- yscB (BSU_28890), putative lipoprotein: site AAGAAATGTAAAACAAAGTTAATCTCTGACCGATATAAGGAGCAGAAGGGAGCCTGA, experimental (DBTBS), PMID 15033535
Operon starting at BSU_35350
  - yvyC (BSU_35350), putative flagellar protein of unknown function: site ATATGTGTAATCTTATCTCGACTTAGTCGATATAAACGATAGATT, experimental (DBTBS), PMID 8195064

Regulator gene: BSU_16470, RNA polymerase sigma-28 factor (sigma-D)
